A KEGG ortholog group

This ortholog is arsenate reductase (donor) iron-sulfur subunit ArrB.
KEGG ortholog K28467
Symbol: arrB
